(Created in BioRender, Barwich 2025, https://BioRender
Wider Than the Sky: An Alternative to “Mapping” the World Onto the Brain. Ann‐Sophie Barwich, et al. Eur J Neurosci. 2025 Aug 26;62(4). PMC12381405, F2

(Created in BioRender, Barwich 2025, https://BioRender.com/b58m556): Basic three‐level route of the olfactory pathway. The olfactory pathway begins with odorant molecules binding to receptors in the nasal epithelium, sending signals via the olfactory nerve to the olfactory bulb. From the olfactory bulb, the signals are relayed to the olfactory cortex and other brain regions such as the amygdala and hippocampus for integration, processing, and perception of smells. (Image in Step 3: Barwich 2020a) Not depicted is the intricate circuitry of granule cells, mitral cells, and various types of interneurons in the olfactory bulb, creating complex processing patterns of excitation and inhibition in the olfactory bulb (see Shepherd and Greer 1998; Shepherd et al. 2007; Kay and Murray Sherman 2007; Shepherd et al. 2021)
